Compound: Benzyl 2-methyl-3-oxobutanoate
KEGG compound C04000

[Properties]
- Formula: C12H14O3
- Exact mass: 206.0943
- Mol weight: 206.24

[Reactions]
- Benzyl (2R,3S)-2-methyl-3-hydroxybutanoate + NADP+ <=> Benzyl 2-methyl-3-oxobutanoate + NADPH + H+ (R04370, EC 1.1.1.217)

[Cross-references]
- PubChem: 6713
- ChEBI: 16079
- NIKKAJI: J756.968H
